Organism: Homo sapiens

Regulation collected from pathway and interaction resources:
Signalling regulators without a cited paper, each activates [this gene product]: PRKAG2 [KEGG]
PPARA (Peroxisome proliferator-activated receptor alpha) induces transcription of [this gene product] [ARACNe-GTEx, ExTRI, GEREDB, NTNU.Curated, TRRUST, DoRothEA confidence D; PMID 11734553, 16434556]
PPARGC1A (Peroxisome proliferator-activated receptor gamma coactivator 1-alpha) induces transcription of [this gene product] [TRRUST; PMID 16434556]
Binding partners, no direction known: [this gene product] [DIP, HINT, IntAct; PMID 23791943, 23482565]; RBM5 [HINT, HuRI, IntAct; PMID 33961781, 32296183]

Intercellular roles and location: intracellular, receptor

Target: MLYCD
Identifier: O95822
Protein name: Malonyl-CoA decarboxylase, mitochondrial